ModelSEED model template for mycobacteria. Each reaction is followed by the functional roles that bring it into a model.

H2O + Methanamine => NH3 + Formaldehyde + 2 H+ (rxn00431; conditional)
  requires: Methylamine dehydrogenase heavy chain precursor (EC 1.4.99.3) OR Methylamine dehydrogenase light chain precursor (EC 1.4.99.3)
Pyrroloquinoline-quinone + Methanol => Formaldehyde + PQQH2 (rxn00847; conditional)
  requires: Methanol dehydrogenase large subunit protein (EC 1.1.99.8)
Acetyl-CoA + Maltose => CoA + Acetyl-maltose (rxn01133; conditional)
  requires: Maltose O-acetyltransferase (EC 2.3.1.79)
H+ + Tartrate => CO2 + Glycerate (rxn01285; conditional)
  requires: Tartrate decarboxylase (EC 4.1.1.73) AND D-malic enzyme (EC 1.1.1.83)
Isopentenyldiphosphate + Farnesyldiphosphate => PPi + trans,trans,cis-Geranylgeranyl diphosphate (rxn03843; conditional)
  requires: Undecaprenyl diphosphate synthase (EC 2.5.1.31)
4-methyl-3-hydroxy-hexanoyl-ACP <=> H2O + 4-methyl-trans-hex-2-enoyl-ACP (rxn05361; conditional)
  requires: (3R)-hydroxymyristoyl-[acyl carrier protein] dehydratase (EC 4.2.1.-)
6-methyl-3-hydroxy-octanoyl-ACP <=> H2O + 6-methyl-trans-oct-2-enoyl-ACP (rxn05365; conditional)
  requires: (3R)-hydroxymyristoyl-[acyl carrier protein] dehydratase (EC 4.2.1.-)
8-methyl-3-hydroxy-decanoyl-ACP <=> H2O + 8-methyl-trans-dec-2-enoyl-ACP (rxn05369; conditional)
  requires: (3R)-hydroxymyristoyl-[acyl carrier protein] dehydratase (EC 4.2.1.-)
10-methyl-3-hydroxy-dodecanoyl-ACP <=> H2O + 10-methyl-trans-dodec-2-enoyl-ACP (rxn05373; conditional)
  requires: (3R)-hydroxymyristoyl-[acyl carrier protein] dehydratase (EC 4.2.1.-)
12-methyl-3-hydroxy-tetra-decanoyl-ACP <=> H2O + 12-methyl-trans-tetra-dec-2-enoyl-ACP (rxn05377; conditional)
  requires: (3R)-hydroxymyristoyl-[acyl carrier protein] dehydratase (EC 4.2.1.-)
14-methyl-3-hydroxy-hexa-decanoyl-ACP <=> H2O + 14-methyl-trans-hexa-dec-2-enoyl-ACP (rxn05381; conditional)
  requires: (3R)-hydroxymyristoyl-[acyl carrier protein] dehydratase (EC 4.2.1.-)
5-methyl-3-hydroxy-hexanoyl-ACP <=> H2O + 5-methyl-trans-hex-2-enoyl-ACP (rxn05386; conditional)
  requires: (3R)-hydroxymyristoyl-[acyl carrier protein] dehydratase (EC 4.2.1.-)
7-methyl-3-hydroxy-octanoyl-ACP <=> H2O + 7-methyl-trans-oct-2-enoyl-ACP (rxn05390; conditional)
  requires: (3R)-hydroxymyristoyl-[acyl carrier protein] dehydratase (EC 4.2.1.-)
9-methyl-3-hydroxy-decanoyl-ACP <=> H2O + 9-methyl-trans-dec-2-enoyl-ACP (rxn05394; conditional)
  requires: (3R)-hydroxymyristoyl-[acyl carrier protein] dehydratase (EC 4.2.1.-)
11-methyl-3-hydroxy-dodecanoyl-ACP <=> H2O + 11-methyl-trans-dodec-2-enoyl-ACP (rxn05398; conditional)
  requires: (3R)-hydroxymyristoyl-[acyl carrier protein] dehydratase (EC 4.2.1.-)
13-methyl-3-hydroxy-tetra-decanoyl-ACP <=> H2O + 13-methyl-trans-tetra-dec-2-enoyl-ACP (rxn05402; conditional)
  requires: (3R)-hydroxymyristoyl-[acyl carrier protein] dehydratase (EC 4.2.1.-)
15-methyl-3-hydroxy-hexa-decanoyl-ACP <=> H2O + 15-methyl-trans-hexa-dec-2-enoyl-ACP (rxn05406; conditional)
  requires: (3R)-hydroxymyristoyl-[acyl carrier protein] dehydratase (EC 4.2.1.-)
4-methyl-3-hydroxy-pentanoyl-ACP <=> H2O + 4-methyl-trans-pent-2-enoyl-ACP (rxn05411; conditional)
  requires: (3R)-hydroxymyristoyl-[acyl carrier protein] dehydratase (EC 4.2.1.-)
6-methyl-3-hydroxy-heptanoyl-ACP <=> H2O + 6-methyl-trans-hept-2-enoyl-ACP (rxn05415; conditional)
  requires: (3R)-hydroxymyristoyl-[acyl carrier protein] dehydratase (EC 4.2.1.-)
8-methyl-3-hydroxy-nonanoyl-ACP <=> H2O + 8-methyl-trans-non-2-enoyl-ACP (rxn05419; conditional)
  requires: (3R)-hydroxymyristoyl-[acyl carrier protein] dehydratase (EC 4.2.1.-)
10-methyl-3-hydroxy-undecanoyl-ACP <=> H2O + 10-methyl-trans-undec-2-enoyl-ACP (rxn05423; conditional)
  requires: (3R)-hydroxymyristoyl-[acyl carrier protein] dehydratase (EC 4.2.1.-)
12-methyl-3-hydroxy-tridecanoyl-ACP <=> H2O + 12-methyl-trans-tridec-2-enoyl-ACP (rxn05427; conditional)
  requires: (3R)-hydroxymyristoyl-[acyl carrier protein] dehydratase (EC 4.2.1.-)
14-methyl-3-hydroxy-pentadecanoyl-ACP <=> H2O + 14-methyl-trans-pentadec-2-enoyl-ACP (rxn05431; conditional)
  requires: (3R)-hydroxymyristoyl-[acyl carrier protein] dehydratase (EC 4.2.1.-)
3-Hydroxyoctodecanoyl-ACP <=> H2O + trans-Octodec-2-enoyl-ACP (rxn05462; conditional)
  requires: (3R)-hydroxymyristoyl-[acyl carrier protein] dehydratase (EC 4.2.1.-)
Glycine [outside] + H+ [outside] <=> Glycine [inside] + H+ [inside] (rxn05582; conditional)
  requires: Choline-glycine betaine transporter OR D-serine/D-alanine/glycine transporter OR D-alanine glycine permease DagA OR Putative alanine/glycine transport protein
Succinate [outside] + H+ [outside] <=> Succinate [inside] + H+ [inside] (rxn05654; conditional)
  requires: TRAP-type C4-dicarboxylate transport system, periplasmic component OR Anaerobic C4-dicarboxylate transporter DcuB OR C4-dicarboxylate transport protein OR C4-dicarboxylate transporter DcuC (TC 2.A.61.1.1)
H2O + FAD + D-Alanine <=> NH3 + Pyruvate + FADH2 (rxn08291; conditional)
  requires: D-amino acid dehydrogenase small subunit (EC 1.4.99.1)
H2O + Glycerophosphoglycerol => H+ + Glycerol-3-phosphate + Glycerol (rxn08669; conditional)
  requires: Glycerophosphoryl diester phosphodiesterase (EC 3.1.4.46) OR Glycerophosphoryl diester phosphodiesterase, periplasmic (EC 3.1.4.46)
Glycerol-3-phosphate + Dodecanoyl-ACP => ACP + 1-dodecanoyl-sn-glycerol 3-phosphate (rxn08546; conditional)
  requires: Glycerol-3-phosphate acyltransferase (EC 2.3.1.15) OR (Acyl-phosphate:glycerol-3-phosphate O-acyltransferase PlsY AND Phosphate:acyl-ACP acyltransferase PlsX)
H+ [inside] + 2 Cytochrome c3+ [inside] + mql7 [inside] <=> 3 H+ [outside] + 2 Cytochrome c2+ [inside] + Menaquinone 7 [inside] (rxn10044; conditional)
  requires: Menaquinone-cytochrome c reductase, cytochrome B subunit AND Menaquinone-cytochrome C reductase iron-sulfur subunit AND Menaquinone-cytochrome C oxidoreductase, cytochrome C subunit
Undecaprenyl-diphospho-N-acetylmuramoyl--N-acetylglucosamine-L-ala-D-glu-meso-2-6-diaminopimeloyl-D-ala-D-ala + Peptidoglycan polymer (n-1 subunits) <=> H+ + Bactoprenyl diphosphate + Peptidoglycan polymer (n subunits) (rxn10199; conditional)
  requires: Multimodular transpeptidase-transglycosylase (EC 2.4.1.129) (EC 3.4.-.-)
2 PPi + Dehydrosqualene => 2 Farnesyldiphosphate (rxn11684; conditional)
  requires: Dehydrosqualene synthase (EC 2.5.1.-)
O2 + 2-Octaprenyl-6-methoxyphenol => H2O + 2-Octaprenyl-6-methoxy-1,4-benzoquinone (rxn12224; conditional)
  requires: 2-octaprenyl-6-methoxyphenol hydroxylase (EC 1.14.13.-) OR Ubiquinone biosynthesis monooxgenase COQ6 (EC 1.14.13.-)
H2O [inside] + ATP [inside] + Putrescine [outside] => ADP [inside] + Phosphate [inside] + H+ [inside] + Putrescine [inside] (rxn05163; conditional)
  requires: Putrescine transport ATP-binding protein PotA (TC 3.A.1.11.1) AND Putrescine transport system permease protein potH (TC 3.A.1.11.2) AND Putrescine transport system permease protein potI (TC 3.A.1.11.2) AND Spermidine Putrescine ABC transporter permease component potC (TC_3.A.1.11.1) AND Spermidine Putrescine ABC transporter permease component PotB (TC 3.A.1.11.1) AND Putrescine transport ATP-binding protein potG (TC 3.A.1.11.2) AND ABC transporter, periplasmic spermidine putrescine-binding protein PotD (TC 3.A.1.11.1)
H2O [inside] + ATP [inside] + Putrescine [outside] => ADP [inside] + Phosphate [inside] + H+ [inside] + Putrescine [inside] (rxn05163; conditional)
  requires: spermidine/putrescine ABC transporter permease protein
H2O [inside] + ATP [inside] + Spermidine [outside] => ADP [inside] + Phosphate [inside] + H+ [inside] + Spermidine [inside] (rxn05175; conditional)
  requires: Putrescine transport ATP-binding protein PotA (TC 3.A.1.11.1) AND Putrescine transport system permease protein potH (TC 3.A.1.11.2) AND Putrescine transport system permease protein potI (TC 3.A.1.11.2) AND Spermidine Putrescine ABC transporter permease component potC (TC_3.A.1.11.1) AND Spermidine Putrescine ABC transporter permease component PotB (TC 3.A.1.11.1) AND Putrescine transport ATP-binding protein potG (TC 3.A.1.11.2) AND ABC transporter, periplasmic spermidine putrescine-binding protein PotD (TC 3.A.1.11.1)
H2O [inside] + ATP [inside] + Spermidine [outside] => ADP [inside] + Phosphate [inside] + H+ [inside] + Spermidine [inside] (rxn05175; conditional)
  requires: spermidine/putrescine ABC transporter permease protein
H+ [outside] + HYXN [outside] <=> H+ [inside] + HYXN [inside] (rxn05201; conditional)
  requires: Xanthine/uracil/thiamine/ascorbate permease family protein
H2O [inside] + ATP [inside] + Cu2+ [inside] => ADP [inside] + Phosphate [inside] + Cu2+ [outside] + H+ [inside] (rxn05528; conditional)
  requires: Copper-translocating P-type ATPase (EC 3.6.3.4)
H2O [inside] + ATP [inside] + Cu2+ [outside] => ADP [inside] + Phosphate [inside] + Cu2+ [inside] + H+ [inside] (rxn10481; conditional)
  requires: Copper-translocating P-type ATPase (EC 3.6.3.4)
H2O [inside] + ATP [inside] + Fe+2 [outside] => ADP [inside] + Phosphate [inside] + H+ [inside] + Fe+2 [inside] (rxn05555; conditional)
  requires: Similar to ferrous iron transporter protein B OR Ferrous iron transport protein B
H+ [outside] + Fumarate [outside] <=> H+ [inside] + Fumarate [inside] (rxn05561; conditional)
  requires: TRAP-type C4-dicarboxylate transport system, periplasmic component OR Anaerobic C4-dicarboxylate transporter DcuB OR C4-dicarboxylate transport protein OR C4-dicarboxylate transporter DcuC (TC 2.A.61.1.1)
H+ [outside] + BET [outside] <=> H+ [inside] + BET [inside] (rxn05579; conditional)
  requires: Choline-glycine betaine transporter OR Glycine betaine transporter OpuD
H+ [outside] + K+ [inside] <=> H+ [inside] + K+ [outside] (rxn05596; conditional)
  requires: Trk system potassium uptake protein TrkG OR Potassium uptake protein, integral membrane component, KtrB OR Potassium uptake protein, integral membrane component, KtrD OR Potassium uptake protein TrkH OR potassium uptake OR Trk system potassium uptake protein trkA OR Potassium uptake protein, integral membrane component, KtrA
Glycerol-3-phosphate + Myristoyl-ACP => ACP + 1-tetradecanoyl-sn-glycerol 3-phosphate (rxn08547; conditional)
  requires: Glycerol-3-phosphate acyltransferase (EC 2.3.1.15) OR (Acyl-phosphate:glycerol-3-phosphate O-acyltransferase PlsY AND Phosphate:acyl-ACP acyltransferase PlsX)
Glycerol-3-phosphate + Myristoyl-CoA => CoA + 1-tetradecanoyl-sn-glycerol 3-phosphate (rxn10203; conditional)
  requires: Glycerol-3-phosphate acyltransferase (EC 2.3.1.15) OR (Acyl-phosphate:glycerol-3-phosphate O-acyltransferase PlsY AND Phosphate:acyl-ACP acyltransferase PlsX)
2 H+ + Glycerol-3-phosphate + Tetradecenoyl-ACP => ACP + 1-tetradec-7-enoyl-sn-glycerol 3-phosphate (rxn08548; conditional)
  requires: Glycerol-3-phosphate acyltransferase (EC 2.3.1.15) OR (Acyl-phosphate:glycerol-3-phosphate O-acyltransferase PlsY AND Phosphate:acyl-ACP acyltransferase PlsX)
2 H+ + Glycerol-3-phosphate + Palmitoyl-ACP => ACP + 1-hexadecanoyl-sn-glycerol 3-phosphate (rxn08549; conditional)
  requires: Glycerol-3-phosphate acyltransferase (EC 2.3.1.15) OR (Acyl-phosphate:glycerol-3-phosphate O-acyltransferase PlsY AND Phosphate:acyl-ACP acyltransferase PlsX)
2 H+ + Glycerol-3-phosphate + Hexadecenoyl-ACP => ACP + 1-hexadec-9-enoyl-sn-glycerol 3-phosphate (rxn08550; conditional)
  requires: Glycerol-3-phosphate acyltransferase (EC 2.3.1.15) OR (Acyl-phosphate:glycerol-3-phosphate O-acyltransferase PlsY AND Phosphate:acyl-ACP acyltransferase PlsX)
H+ + Glycerol-3-phosphate + Octadecanoyl-ACP => ACP + 1-octadecanoyl-sn-glycerol 3-phosphate (rxn08551; conditional)
  requires: Glycerol-3-phosphate acyltransferase (EC 2.3.1.15) OR (Acyl-phosphate:glycerol-3-phosphate O-acyltransferase PlsY AND Phosphate:acyl-ACP acyltransferase PlsX)
Glycerol-3-phosphate + strcoa => CoA + 1-octadecanoyl-sn-glycerol 3-phosphate (rxn10204; conditional)
  requires: Glycerol-3-phosphate acyltransferase (EC 2.3.1.15) OR (Acyl-phosphate:glycerol-3-phosphate O-acyltransferase PlsY AND Phosphate:acyl-ACP acyltransferase PlsX)
2 H+ + Glycerol-3-phosphate + Octadecenoyl-ACP => ACP + 1-octadec-11-enoyl-sn-glycerol 3-phosphate (rxn08552; conditional)
  requires: Glycerol-3-phosphate acyltransferase (EC 2.3.1.15) OR (Acyl-phosphate:glycerol-3-phosphate O-acyltransferase PlsY AND Phosphate:acyl-ACP acyltransferase PlsX)
0.5 O2 [inside] + 2.5 H+ [inside] + Ubiquinol-8 [inside] => H2O [inside] + 2.5 H+ [outside] + Ubiquinone-8 [inside] (rxn10113; conditional)
  requires: Cytochrome O ubiquinol oxidase subunit II (EC 1.10.3.-) OR Cytochrome O ubiquinol oxidase subunit III (EC 1.10.3.-) OR Cytochrome O ubiquinol oxidase subunit IV (EC 1.10.3.-) OR Cytochrome O ubiquinol oxidase subunit I (EC 1.10.3.-) OR (Cytochrome d ubiquinol oxidase subunit II (EC 1.10.3.-) AND Cytochrome d ubiquinol oxidase subunit I (EC 1.10.3.-)) OR (Putative succinate dehydrogenase cytochrome b subunit AND Succinate dehydrogenase cytochrome b560 subunit AND Succinate dehydrogenase cytochrome b558 subunit AND Succinate dehydrogenase cytochrome b subunit AND Succinate dehydrogenase cytochrome b-556 subunit) OR (Ubiquinol-cytochrome-c reductase complex core protein 2, mitochondrial precursor (EC 1.10.2.2) AND Ubiquinol-cytochrome C reductase complex 6.4 kDa protein (EC 1.10.2.2) AND Ubiquinol-cytochrome C reductase complex 8.5 kDa protein (EC 1.10.2.2) AND Ubiquinol-cytochrome C reductase complex 7.2 kDa protein (EC 1.10.2.2) AND Ubiquinol-cytochrome C reductase complex 6.3 kDa protein (EC 1.10.2.2) AND Ubiquinol-cytochrome C reductase complex 14 kDa protein (EC 1.10.2.2) AND Ubiquinol-cytochrome C reductase iron-sulfur subunit (EC 1.10.2.2) AND Ubiquinol--cytochrome c reductase, cytochrome B subunit (EC 1.10.2.2) AND Ubiquinol-cytochrome C reductase complex core protein I, mitochondrial precursor (EC 1.10.2.2) AND Ubiquinol-cytochrome C reductase complex 11 kDa protein, mitochondrial precursor (EC 1.10.2.2)) OR (quinol oxidase polypeptide IV QoxD (EC:1.9.3.-) AND quinol oxidase polypeptide III QoxC (EC:1.9.3.-) AND quinol oxidase polypeptide I QoxB (EC:1.9.3.-) AND Transport ATP-binding protein CydC AND quinol oxidase polypeptide II QoxA (EC:1.9.3.-) AND Transport ATP-binding protein CydD)
NADH [inside] + 4.5 H+ [inside] + Ubiquinone-8 [inside] <=> NAD [inside] + 3.5 H+ [outside] + Ubiquinol-8 [inside] (rxn10122; conditional)
  requires: (NADH-quinone oxidoreductase subunit 15 (EC 1.6.99.5) AND NADH-quinone oxidoreductase chain F 2 (EC 1.6.99.5)) OR NADH oxidase (EC 1.6.99.3) OR (NAD(P)H-quinone oxidoreductase chain K (EC 1.6.5.2) AND NAD(P)H-quinone oxidoreductase subunit 3 (EC 1.6.5.2) AND NAD(P)H-quinone oxidoreductase chain 5 (EC 1.6.5.2) AND NAD(P)H-quinone oxidoreductase chain J (EC 1.6.5.2) AND NAD(P)H-quinone oxidoreductase chain H (EC 1.6.5.2) AND NAD(P)H-quinone oxidoreductase chain I (EC 1.6.5.2)) OR (NADH-ubiquinone oxidoreductase chain C (EC 1.6.5.3) AND NADH-ubiquinone oxidoreductase chain M (EC 1.6.5.3) AND NADH ubiquinone oxidoreductase chain A (EC 1.6.5.3) AND NADH-ubiquinone oxidoreductase chain H (EC 1.6.5.3) AND NADH-ubiquinone oxidoreductase chain D (EC 1.6.5.3) AND NADH-ubiquinone oxidoreductase chain F (EC 1.6.5.3) AND NADH-ubiquinone oxidoreductase chain B (EC 1.6.5.3) AND NADH-ubiquinone oxidoreductase chain J (EC 1.6.5.3) AND NADH-ubiquinone oxidoreductase chain K (EC 1.6.5.3) AND NADH-ubiquinone oxidoreductase chain N (EC 1.6.5.3) AND NADH-ubiquinone oxidoreductase chain I (EC 1.6.5.3) AND NADH-ubiquinone oxidoreductase chain E (EC 1.6.5.3) AND NADH-ubiquinone oxidoreductase chain L (EC 1.6.5.3) AND NADH-ubiquinone oxidoreductase chain G (EC 1.6.5.3))
H+ + Glycerol-3-phosphate + Palmitoyl-CoA => CoA + 1-hexadecanoyl-sn-glycerol 3-phosphate (rxn10202; conditional)
  requires: Glycerol-3-phosphate acyltransferase (EC 2.3.1.15) OR (Acyl-phosphate:glycerol-3-phosphate O-acyltransferase PlsY AND Phosphate:acyl-ACP acyltransferase PlsX)
Glycerol-3-phosphate + fa11coa => CoA + 1-isoheptadecanoyl-sn-glycerol 3-phosphate (rxn10205; conditional)
  requires: Glycerol-3-phosphate acyltransferase (EC 2.3.1.15) OR (Acyl-phosphate:glycerol-3-phosphate O-acyltransferase PlsY AND Phosphate:acyl-ACP acyltransferase PlsX)
Glycerol-3-phosphate + fa12coa => CoA + 1-anteisoheptadecanoyl-sn-glycerol 3-phosphate (rxn10206; conditional)
  requires: Glycerol-3-phosphate acyltransferase (EC 2.3.1.15) OR (Acyl-phosphate:glycerol-3-phosphate O-acyltransferase PlsY AND Phosphate:acyl-ACP acyltransferase PlsX)
Glycerol-3-phosphate + fa1coa => CoA + 1-isotetradecanoyl-sn-glycerol 3-phosphate (rxn10207; conditional)
  requires: Glycerol-3-phosphate acyltransferase (EC 2.3.1.15) OR (Acyl-phosphate:glycerol-3-phosphate O-acyltransferase PlsY AND Phosphate:acyl-ACP acyltransferase PlsX)
Glycerol-3-phosphate + fa3coa => CoA + 1-isopentadecanoyl-sn-glycerol 3-phosphate (rxn10208; conditional)
  requires: Glycerol-3-phosphate acyltransferase (EC 2.3.1.15) OR (Acyl-phosphate:glycerol-3-phosphate O-acyltransferase PlsY AND Phosphate:acyl-ACP acyltransferase PlsX)
Glycerol-3-phosphate + fa4coa => CoA + 1-anteisopentadecanoyl-sn-glycerol 3-phosphate (rxn10209; conditional)
  requires: Glycerol-3-phosphate acyltransferase (EC 2.3.1.15) OR (Acyl-phosphate:glycerol-3-phosphate O-acyltransferase PlsY AND Phosphate:acyl-ACP acyltransferase PlsX)
Glycerol-3-phosphate + fa6coa => CoA + 1-isohexadecanoyl-sn-glycerol 3-phosphate (rxn10210; conditional)
  requires: Glycerol-3-phosphate acyltransferase (EC 2.3.1.15) OR (Acyl-phosphate:glycerol-3-phosphate O-acyltransferase PlsY AND Phosphate:acyl-ACP acyltransferase PlsX)
Cytidine [outside] + Na+ [outside] <=> Cytidine [inside] + Na+ [inside] (rxn10857; conditional)
  requires: Probable pyrimidine nucleoside transport protein associated with pseudouridine catabolism
Thymidine [outside] + Na+ [outside] <=> Thymidine [inside] + Na+ [inside] (rxn10892; conditional)
  requires: Probable pyrimidine nucleoside transport protein associated with pseudouridine catabolism
Uridine [outside] + Na+ [outside] <=> Uridine [inside] + Na+ [inside] (rxn10895; conditional)
  requires: Probable pyrimidine nucleoside transport protein associated with pseudouridine catabolism

Name of this pathway: Clustering-based subsystems